MNXR170402: reaction in the MetaNetX namespace

Reaction: (3S)-hydroxytetradecanoyl-CoA (MNXM1104726) + H2O (WATER) = (3S)-hydroxytetradecanoate (MNXM1364091) + H(+) (MNXM1) + CoA (MNXM727276)
Mass and charge balanced.

The same reaction in each source database:
- Rhea 54976: (3S)-hydroxytetradecanoyl-CoA + H2O = (3S)-hydroxytetradecanoate + CoA + H(+)
